Uptake of amino acids

Organism: Bacillus subtilis 168
Source: SubtiWiki functional category

Genes and their functions:
- artP (BSU_23980): arginine uptake
   product: high affinity arginine ABC transporter (binding protein)
   reaction: binding of extracellular arginine
   localization: attached to the membrane via artQ [PMID 10092453]; extracellular (signal peptide) [PMID 18957862], membrane [PMID 18763711]
- artQ (BSU_23970): arginine uptake
   product: high affinity arginine ABC transporter (permease)
   reaction: transport of arginine
   localization: cell membrane [PMID 18763711]
- artR (BSU_23960): arginine uptake
   product: high affinity arginine ABC transporter (ATP-binding protein)
   localization: cell membrane (via artQ)
- glnH (BSU_27440): glutamine uptake
   product: glutamine ABC transporter (binding protein)
   localization: attached to the membrane via glnM-glnP [PMID 10092453]
- glnM (BSU_27450): glutamine uptake
   product: glutamine ABC transporter (membrane protein)
   localization: cell membrane [PMID 10092453]
- glnP (BSU_27460): glutamine uptake
   product: glutamine ABC transporter (membrane protein)
   localization: cell membrane [PMID 10092453]
- glnQ (BSU_27430): glutamine uptake
   product: glutamine ABC transporter (ATP-binding protein)
   localization: attached to the membrane via glnM-glnP [PMID 10092453]
- metN (BSU_32750): methionine uptake
   product: methionine ABC transporter (ATP-binding protein)
   EC: 3.6.3.-
   localization: associated to the cell membrane, via metP [PMID 10092453, 18763711]
- metP (BSU_32740): methionine uptake
   product: methionine ABC transporter, permease
   reaction: uptake of methionine
   localization: cell membrane [PMID 10092453]
- metQ (BSU_32730): methionine uptake
   product: methionine ABC transporter (binding lipoprotein)
   reaction: binding of external methionine
   localization: associated to the cell membrane, via metP [PMID 10092453, 18763711]; extracellular (signal peptide) [PMID 18957862],  lipid modification as retention signal
- tcyA (BSU_03610): cystine uptake
   product: cystine and diaminopimelate ABC transporter (binding protein)
   reaction: uptake of cystine and diaminopimelate [PMID 29995990]
   localization: attached to the membrane via tcyB [PMID 10092453]
- tcyB (BSU_03600): cystine and diaminopimelate uptake
   product: cystine and diaminopimelate ABC transporter (permease), membrane protein
   reaction: uptake of cystine and diaminopimelate [PMID 29995990]
   localization: membrane protein [PMID 10092453, 18763711]
- tcyC (BSU_03590): cystine and diaminopimelate uptake
   product: cystine and diaminopimelate ABC transporter, ATP-binding protein
   reaction: uptake of cystine and diaminopimelate [PMID 29995990]
   localization: attached to the membrane via tcyB [PMID 10092453]
- tcyJ (BSU_29380): cystine and cysteinopantetheine uptake
   product: cystine and cysteinopantetheine ABC transporter (binding protein)
   reaction: binding of cystine and cysteinopantetheine (for transport) [PMID 39194188]
   localization: attached to the membrane via tcyL-tcyM [PMID 10092453]
- tcyK (BSU_29370): cystine and cysteinopantetheine uptake
   product: cystine and cysteinopantetheine ABC transporter (binding protein)
   reaction: binding of cystine and cysteinopantetheine (for uptake) [PMID 39194188]
   localization: attached to the membrane via tcyL-tcyM [PMID 10092453]
- tcyL (BSU_29360): cystine and cysteinopantetheine uptake
   product: cystine and cysteinopantetheine ABC transporter (permease)
   reaction: uptake of cystine and cysteinopantetheine [PMID 39194188]
   localization: cell membrane [PMID 10092453]
- tcyM (BSU_29350): cystine and cysteinopantetheine uptake
   product: cystine and cysteinopantetheine ABC transporter (permease)
   reaction: uptake of cystine and cysteinopantetheine [PMID 39194188]
   localization: cell membrane [PMID 10092453]
- tcyN (BSU_29340): cystine and cysteinopantetheine uptake
   product: cystine and cysteinopantetheine ABC transporter (ATP-binding protein)
   reaction: hydrolysis of ATP for the uptake of cystine and cysteinopantetheine [PMID 39194188]
   localization: attached to the membrane via tcyL-tcyM [PMID 10092453]
- yxeM (BSU_39500): uptake and utilization of S-(2-succino)cysteine
   product: putative S-(2-succino)cysteine ABC transporter (binding protein)
   localization: associated to the membrane (via yxeN) [PMID 10092453]
- yxeN (BSU_39490): uptake and utilization of S-(2-succino)cysteine
   product: putative S-(2-succino)cysteine ABC transporter (permease)
   localization: cell membrane (according to UniProt)
- yxeO (BSU_39480): uptake and utilization of S-(2-succino)cysteine
   product: putative S-(2-succino)cysteine ABC transporter (ATP-binding protein)
   localization: cell membrane (according to UniProt)

Parent categories: Cellular processes > Transporters > ABC transporters > Importers
